Bactericidal Permeability Increasing Protein (BPIP)
Organism: Homo sapiens
Source: TCDB, family

Members (5):
BPI, BPIFB2, CETP, LBP, PLTP